2 Acetyl-CoA = CoA + Acetoacetyl-CoA ( Citrate cycle )

Organism: Homo sapiens
Source: INOH (Pathway Commons 12) MI0021696

Steps:

(1) Transference
Equation: CoA + Acetoacetyl-CoA <=> 2 Acetyl-CoA
Takes place in: cell
Catalysed by: ACAT2 | ACAT1
Where:
  CoA = coenzyme A
Follows, from another pathway: ATP + CoA + Citric acid = ADP + Acetyl-CoA + Oxaloacetic acid + Orthophosphate ( Citrate cycle )

Members (2): ACAT1, ACAT2